Equation: (2S,3S)-2-methylcitrate = 2-methyl-cis-aconitate + H2O
Left side:
- (2S,3S)-2-methylcitrate [(2S,3S)-2-methylcitrate(3−)]: CHEBI:58853; formula C7H7O7, charge -3; SMILES C[C@H](C(=O)[O-])[C@@](O)(CC(=O)[O-])C(=O)[O-]
Right side:
- 2-methyl-cis-aconitate [(Z)-but-2-ene-1,2,3-tricarboxylate]: CHEBI:57872; formula C7H5O6, charge -3; SMILES C/C(C(=O)[O-])=C(\CC(=O)[O-])C(=O)[O-]
- H2O [water]: CHEBI:15377; formula H2O, charge 0; SMILES O
Reaction SMILES (left to right): C[C@H](C(=O)[O-])[C@@](O)(CC(=O)[O-])C(=O)[O-]>>C/C(C(=O)[O-])=C(\CC(=O)[O-])C(=O)[O-].[H]O[H]
Status: approved, chemically balanced.
Specific form of: 2-methylcitrate = 2-methyl-cis-aconitate + H2O (RHEA:57496)

Enzymes curated in Swiss-Prot (12 proteins, 11 organisms):
- Escherichia coli (strain K12): prpD (P77243; experimental; PMID:11782506, PMID:12473114)
- Mycobacterium tuberculosis (strain ATCC 35801 / TMC 107 / Erdman): ERDMAN_1266 (H8F0D6; experimental; PMID:16689789)
- Salmonella typhimurium (strain LT2 / SGSC1412 / ATCC 700720): prpD (P74840; experimental; PMID:11294638)
- Yarrowia lipolytica (strain CLIB 122 / E 150) (Yeast) (Candida lipolytica): PDH1 (Q6C354; experimental; PMID:7117251)
- Corynebacterium glutamicum (strain ATCC 13032 / DSM 20300 / JCM 1318 / BCRC 11384 / CCUG 27702 / LMG 3730 / NBRC 12168 / NCIMB 10025 / NRRL B-2784 / 534): prpD1 (Q8NSH9; by similarity); prpD2 (Q8NSL3; by similarity)
- Cupriavidus necator (Alcaligenes eutrophus) (Ralstonia eutropha): prpD (Q937N6; by similarity)
- Dictyostelium discoideum (Social amoeba): prpD (Q54IJ0; by similarity)
- Escherichia coli O157:H7: prpD (Q8X693; by similarity)
- Mycobacterium tuberculosis (strain ATCC 25618 / H37Rv): prpD (O06582; by similarity)
- Saccharomyces cerevisiae (strain ATCC 204508 / S288c) (Baker's yeast): PDH1 (Q12428; by similarity)
- Salmonella typhi: prpD (Q8Z903; by similarity)

Literature: PMID:11294638, PMID:11782506, PMID:12473114, PMID:16689789, PMID:7117251

Enzyme classification: EC 4.2.1.79, 2-methylcitrate dehydratase
Gene Ontology function: GO:0047547 2-methylcitrate dehydratase activity
Cross-references: EcoCyc 2-METHYLCITRATE-DEHYDRATASE-RXN; MetaCyc 2-METHYLCITRATE-DEHYDRATASE-RXN; KEGG R04424
Comment: Published in: "Purification and properties of 2-methylcitrate dehydratase from Yarrowia lipolytica." Aoki, H. and Tabuchi, T. Agric. Biol. Chem. 45:2831–2837(1981). "2-methylcitrate dehydratase, a new enzyme functioning at the methylcitric acid cycle of propionate metabolism." Tabuchi T., Aoki H., Uchiyama H., Nakahara T. Agric. Biol. Chem. 45:2823-2829(1981)
Rhea entry RHEA:17725.
